galloylated catechin biosynthesis

Organisms with evidence: Camellia sinensis, Quercus robur
Source: PlantCyc 17.0

Identifier: PWY-7448
Pathway class: Flavonol Biosynthesis
Linked pathways: gallate -> gallate biosynthesis
Expected taxonomic range: Magnoliopsida
References: PMID 11402179, 9759559, 20370896, 16470636, 15877931, 15720617, 19140075, 20189205, 23646127, 19831398, 24412325, 23132863, 18361498, 16153405

Summary:
The flavan-3,4-diols and the flavan-3-ols (catechins) are the monomeric building units which constitute the oligo- or polymeric proanthocyanidins forming one of the larger subgroups of flavonoids [PMID 11402179]. In the tea plant (Camellia sinensis) catechins are the predominant secondary compounds accounting for 70-80% of the polyphenols. Catechins are classified into galloylated and nongalloylated compounds in which the former often esterify with gallate in the 3-position of the C-ring. The major galloylated catechin is (-)-epigallocatechin 3-gallate which amounts to about three-fourths of all catechins detected in tea [PMID 19140075, 20189205]. It has been found that catechins and other polyphenols are high in younger leaves and lower in stems and roots which coincides with the gene expression involved in phenylpropanoid and flavonoids pathways and appears to be regulated by both anabolic and catabolic events [PMID 23646127]. Moreover, at the subcellular level catechins are mainly detected in the chloroplasts of mesophyll cells and in cell walls of the vessels [PMID 19831398]. Catechins and especially (-)-epigallocatechin 3-gallate are linked to many health-promoting effects such as antioxidant activity, exhibiting antimutagenic, anticarcenogenic and antibacterial potential as well as being effective agents for body weight control and promising therapeutic properties for Parkinson disease [PMID 9759559, 20370896]. It also appears that in this respect galloylated catechins are more effective than nongalloylated catechins [PMID 16470636]. In addition, catechins have been considered as effective defence compounds against pathogen or herbivore attacks and as such assume an important ecological function in a plants life [PMID 15877931]. Despite significant efforts to unravel the biosynthetic routes of proanthocyanins some of the underlying mechanism are still unsolved and require further research [PMID 15720617]. The finding that gallate was esterified with epigallocatechin and epicatechin to form the galloylated catechins was first shown in tea shoots utilizing radioactive precursors. However, it was shown later that not gallate was the immediate precursor for galloylated catechin biosynthesis but 1-O-galloyl-β-D-glucose (reviewed in [PMID 16153405]) which had already been demonstrated for the biosynthesis of hydrolyzable tannins (see pentagalloylglucose biosynthesis) where the formation of 1-O-galloyl-β-D-glucose represents the first committed step of the pathway. This reaction, the formation of 1-O-galloyl-β-D-glucose catalyzed by the gallate 1-β-glucosyltransferase [PMID 24412325] is also the first step of the galloylated catechin biosynthesis. The second step of the pathway is carried out by a epicatechin:1-O-galloyl-β-D-glucose O-galloyltransferase which catalyzes the galloylation of (-)-epicatechin (EC) and epigallocatechin (EGC) to yield (-)-epicatechin-3-O-gallate (ECG) and (-)-epigallocatechin 3-gallate (EGCG), respectively [PMID 23132863]. The formation of (-)-gallocatechin gallate (GCG) which has been detected in processed tea leaves is most likely the result of a temperature dependent epimerization of (-)-epigallocatechin 3-gallate occurring during green tea production [PMID 18361498] and has not been observed in in vitro experiments [PMID 23132863].

Steps:
1. UDP-α-D-glucose + gallate => 1-O-galloyl-β-D-glucose + UDP (EC 2.4.1.136; GALLATE-1-BETA-GLUCOSYLTRANSFERASE-RXN)
   enzyme: gallate-1-β-glucosyltransferase [Quercus rubra], gene not recorded. Note: The enzyme catalyzing the conversion of gallic acid to β-glucogallin has been identified and partially characterized in cell-free extracts of leaves from Quercus rubra. Although the enzyme catalyzed the esterification of various benzoic acids such as vanillic and veratric acid better than gallic acid this enzyme, i.e. gallate-1-β-glucosyltransferase was discussed as forming the first intermediate, i.e. β-glucogallin in the biosynthesis of gallotannins.
   enzyme: gallate 1-β-glucosyltransferase [Quercus robur], encoded by UGT84A13; evidence: PMID 24412325. Note: Utilizing a cDNA library obtained from Quercus robur swelling buds and young leaves the cDNA encoding a gallate 1-β-glucosyltransferase (UGT84A13) was isolated, cloned and recombinant expressed in E. coli. The gallate 1-β-glucosyltransferase was shown to prefer hydroxybenzoic acids, e.g. gallate to form the corresponding 1-O-β-D-glucose ester, e.g. 1-O-galloyl-β-D-glucose. Both compounds are natural occurring in abundance in Quercus robur leaves indicating the substrate specificity of the gallate 1-β-glucosyltransferase for gallate.
   enzyme: gallate-1-β-glucosyltransferase [Quercus robur], gene not recorded. Note: The enzyme activity promoting the conversion of gallic acid to β-glucogallin has been identified and partially characterized in cell-free extracts of leaves from Quercus robur. The enzyme, i.e. gallate-1-β-glucosyltransferase was discussed as catalyzing the first step in the biosynthesis of gallotannins.
2. 1-O-galloyl-β-D-glucose + (-)-epigallocatechin => (-)-epigallocatechin-3-O-gallate + D-glucopyranose (EC 2.3.1; RXN-15318)
   enzyme: epigallocatechin: 1-O-galloyl-β-D-glucose O-galloyltransferase [Camellia sinensis], gene not recorded (protein epicatechin:1-O-galloyl-β-D-glucose O-galloyltransferase); inhibited by phenylmethanesulfonyl fluoride, mercuric chloride, deoxycholate; evidence: PMID 23132863. Note: The enzyme catalyzing the galloylation of (-)-epicatechin (EC) and epigallocatechin (EGC) utilizing the substrate 1-O-galloyl-β-D-glucose to yield (-)-epicatechin-3-O-gallate (ECG) and (-)-epigallocatechin 3-gallate (EGCG), respectively was identified and purified to homogeneity from leaves of Camellia sinensis. The epicatechin:1-O-galloyl-β-D-glucose O-galloyltransferase (ECGT) was shown to be a hydrophobic glycoprotein with various serine residues in the active site indicating a close resemblance to serine carboxypeptidase (SCPL) like enzymes. Native and SDS electrophoresis indicated that the protein existed either as di-, tri- or tetramer with heterodimeric subunits of 36 to 34 and 28 kDa which formed respective units of 60 or 58 kDa. The protein structure provided is therefore only one of several possibilities; a tetramer of 241 kDa with four monomers of 60 kDa consisting of heterodimeric subunits of 36 and 28 kDa.
3. (-)-epigallocatechin-3-O-gallate => (-)-gallocatechin-3-O-gallate (RXN-15319)
   no enzyme is linked to this step in the database
4. 1-O-galloyl-β-D-glucose + (-)-epicatechin => (-)-epicatechin-3-O-gallate + D-glucopyranose (EC 2.3.1; RXN-15320)
   enzyme: epicatechin:1-O-galloyl-β-D-glucose O-galloyltransferase [Camellia sinensis], gene not recorded; inhibited by phenylmethanesulfonyl fluoride, deoxycholate, mercuric chloride; evidence: PMID 23132863. Note: The enzyme catalyzing the galloylation of (-)-epicatechin (EC) and epigallocatechin (EGC) utilizing the substrate 1-O-galloyl-β-D-glucose to yield (-)-epicatechin-3-O-gallate (ECG) and (-)-epigallocatechin 3-gallate (EGCG), respectively was identified and purified to homogeneity from leaves of Camellia sinensis. The epicatechin:1-O-galloyl-β-D-glucose O-galloyltransferase (ECGT) was shown to be a hydrophobic glycoprotein with various serine residues in the active site indicating a close resemblance to serine carboxypeptidase (SCPL) like enzymes. Native and SDS electrophoresis indicated that the protein existed either as di-, tri- or tetramer with heterodimeric subunits of 36 to 34 and 28 kDa which formed respective units of 60 or 58 kDa. The protein structure provided is therefore only one of several possibilities; a tetramer of 241 kDa with four monomers of 60 kDa consisting of heterodimeric subunits of 36 and 28 kDa.
   follows step 1

Genes (1): UGT84A13
